Ethinyl Estradiol
Gasterosteus aculeatus, Comparative Toxicogenomics Database, MeSH D004997

Ethinyl Estradiol results in increased activity of protein:
- ESR1 (PMID 22000336)
